Organism: Mycobacterium bovis (strain BCG / Pasteur 1173P2)

Sub-pathway: carbamoyl phosphate from L-arginine
Step 1 of 2: Arginine deiminase, gene arcA (BCG_1058), UniProt A1KHD9, EC 3.5.3.6
  L-arginine + H2O = L-citrulline + NH4(+) [RHEA:19597]
  Location: Cytoplasm
  Evidence for the pathway: by sequence model

Pathway: L-arginine degradation via ADI pathway (amino-acid degradation) in Mycobacterium bovis (strain BCG / Pasteur 1173P2).
